FNTB (Homo sapiens): relations recorded in Comparative Toxicogenomics Database
Gene-to-gene relations here were derived automatically, often by joining two papers through a shared chemical. They need not mean that one gene acts on the other.

FNTB has its state changed by OGA.
FNTB is affected by 2-methylcholine [PMID 21179406]; CGP 52608 [PMID 28238834]; GW 4064 [PMID 30611723]; Lactic Acid [PMID 30851411]; N(alpha)-methyl-L-tryptophan [PMID 31054353]; all-trans-retinoic acid [PMID 33167477]; atrazine [PMID 22378314]; benzo[a]pyrene [PMID 21632981, 27901495]; benzo[e]pyrene [PMID 30157460]; bisphenol A [PMID 30903817]; cisplatin [PMID 27392435]; copper(II) sulfate [PMID 19549813]; curcumin [PMID 17999991]; doxorubicin [PMID 29803840]; entinostat [PMID 27188386]; enzyme inhibitor [PMID 23301498]; ethyl methanesulfonate [PMID 23649840]; farnesol [PMID 30611723]; formaldehyde [PMID 23649840]; hydrogen peroxide [PMID 18951874]; methapyrilene [PMID 30157460]; methyl methanesulfonate [PMID 23649840, 26011545]; oleic acid [PMID 30611723]; temozolomide [PMID 31758290]; theophylline [PMID 18951874].
FNTB is affected by valproic acid [PMID 17292431, 25064622, 25979313].
FNTB is in a complex with RORA.